PI3K pathway
Targeting the PI3K pathway and DNA damage response as a therapeutic strategy in ovarian cancer. Tzu-Ting Huang, et al. Cancer Treat Rev. ;86:102021-102021. PMC7272282, F1

Upon RTK activation induced by growth factors, PI3K phosphorylates PI(3,4)P2 to generate PI(3,4,5)P3. PI(3,4,5)P3 then recruits PDK1 to activate AKT. Individal isoforms of PI3K or AKT are not shown here. mTOR is downstream of AKT. The mTOR complex consists of two components; mTORC1-Raptor and mTORC2-Rictor. AKT directly activates mTOR via phosphorylating mTORC1 or indirectly activates mTORC1 by inhibiting TSC 1/2. mTORC1 phosphorylates the 4E-BP1 and the S6K, which consequently enhances the translation of mRNA encoding proteins, responsible for cell survival (i.e., survivin), proliferation (i.e., Forkhead box O family) and DNA damage response (i.e., BRCA1). There are positive and negative feedback loops for active PI3K signaling. mTORC2 triggers positive feedback on PI3K pathway activation by phosphorylating AKT at Ser473. PTEN and INPP4B negatively regulate the PI3K pathway via converting PI(3,4,5)P3 back to inactive forms, thus impairing AKT activation. Abbreviations: 4E-BP1 = eukaryotic initiation factor 4E binding protein 1; eIF4E = eukaryotic initiation factor 4E; GPCR = G-protein coupled receptor; INPP4B = inositol Polyphosphate 4-phosphatase type II; mTORC = mammalian target of rapamycin complex; PDK1 = phosphoinositide dependent kinases 1; PI3K = phosphatidylinositol 3-kinase; PI3P = phosphatidylinositol 3-phosphate; PI(3,4)P2= phosphatidylinositol-3,4-bisphosphate; PI(4,5)P2 = phosphatidylinositol-4,5-bisphosphate; PI(3,4,5)P3 = phosphatidylinositol-3,4,5-trisphosphate; PTEN = tumor suppressor phosphatase and tensin homolog; RTK = receptor tyrosine kinase; S6 = ribosomal protein S6; S6K = ribosomal protein S6 kinase; SHP1/2 = SH-2 containing inositol 5' polyphosphatase 1/2; TSC1/2 = tuberous sclerosis complex 1 and 2

Automatic matches of the figure's words to Homo sapiens gene names (unchecked): PDK1, TSC2, TSC1, PTEN, EIF4E, PI3, INPP4B
